# RAB7A
Organism: Homo sapiens
Identifier: P51149
Protein name: Ras-related protein Rab-7a

Regulation collected from pathway and interaction resources:
LRRK1 (Leucine-rich repeat serine/threonine-protein kinase 1) activates RAB7A [REACH, SIGNOR, Sparser; PMID 32017888, 32969543, 33459343]
ATP6AP1 (V-type proton ATPase subunit S1) activates RAB7A [SIGNOR; PMID 22467241]
PTEN (Phosphatidylinositol 3,4,5-trisphosphate 3-phosphatase and dual-specificity protein phosphatase PTEN) activates RAB7A [SIGNOR; PMID 26869029]
RAB5A (Ras-related protein Rab-5A) inhibits RAB7A [SIGNOR; PMID 30485418]
Signalling regulators without a cited paper, each activates RAB7A: MAPK14 [Wang]; TBC1D15 [KEGG]
AR (Androgen receptor) regulates transcription of RAB7A [HTRIdb; PMID 20610535]
FOXP3 (Forkhead box protein P3) regulates transcription of RAB7A [HTRIdb; PMID 20554955]
Dephosphorylation at Ser72 by PTEN [SIGNOR; PMID 26869029]
Phosphorylation at Ser72 by LRRK1 [REACH, SIGNOR, Sparser; PMID 32017888, 32969543, 33459343]
Dephosphorylation at Tyr183 by PTEN [SIGNOR; PMID 26869029]
Binding partners, no direction known: CHM [BioGRID, HINT, HPRD, Lit-BM-17; PMID 12576024, 9563513, 35271311]; OSBPL1A [HINT, IntAct; PMID 30721249]; PLEKHM1 [HINT, IntAct, KEGG; PMID 27291868, 28325809, 33452816]; RABAC1 [HINT, HPRD, SPIKE; PMID 10329441, 35271311, 16189514]; RILP [BioGRID, DIP, HINT, HPRD, IntAct, Lit-BM-17; PMID 25908847, 18787122, 11179213, 11448994, 15933719, 25445562, 25500191, 26496610, 30721249, 33961781, 36476874, 32814053, 25080504, 26911690]; VPS11 [BioGRID, HINT; PMID 35662671, 25445562, 28325809]; VPS39 [HINT, KEGG; PMID 25445562, 33947832]

Intercellular roles and location: intracellular
SIGNOR pathways: Macropinocytosis 
NetPath pathways: Kit Receptor